Heme O biosynthesis in Chloroflexus aurantiacus (strain ATCC 29366 / DSM 635 / J-10-fl)

Class: Porphyrin-containing compound metabolism

Sub-pathway: heme O from protoheme
Step 1 of 1: Protoheme IX farnesyltransferase, gene ctaB (Caur_0029), UniProt A9WAQ6, EC 2.5.1.141
  heme b + (2E,6E)-farnesyl diphosphate + H2O = Fe(II)-heme o + diphosphate [RHEA:28070]
  Location: Cell membrane; Multi-pass membrane protein
  Function: Converts heme B (protoheme IX) to heme O by substitution of the vinyl group on carbon 2 of heme B porphyrin ring with a hydroxyethyl farnesyl side group.
